ZNRF4 (zinc and ring finger 4)
Signalling relations curated in SPIKE. Organism: Homo sapiens.

- Interacts with: UBE2D2 (Y2H) [PMID 19690564]; ZMYND10 (Y2H) [PMID 19690564]; UBE2E1 (Y2H) [PMID 19690564]; UBE2D1 (Y2H) [PMID 19690564]; UBE2D4 (Y2H) [PMID 19690564]; UBE2D3 (Y2H) [PMID 19690564]; UBE2E3 (Y2H) [PMID 19690564]